Protein: AR (androgen receptor)
Species: Homo sapiens
Database: PhosphoSitePlus regulatory sites
Protein type: DNA-binding; Nuclear receptor; Transcription factor
UniProt: P10275

Modified sites with a known effect (31):
- T82 O-GlcNAc: QQQQQQEtSPRQQQQ | function: protein degradation; intracellular localization; phosphorylation | process: carcinogenesis, inhibited; cell growth, inhibited; cell motility, inhibited; transcription, inhibited | note: inhibits phosphorylation at S83 | PMID 38214432
- S83 phosphorylation: QQQQQETsPRQQQQQ | domain Androgen_recep | function: O-GlcNAc glycosylation; activity, induced; protein stabilization; molecular association, regulation; intracellular localization | process: cell cycle regulation; carcinogenesis, induced; cell motility, induced; transcription, induced; signaling pathway regulation; transcription, altered; cell growth, induced; apoptosis, inhibited | protein binding: CDK5 (induced) | other binding: DNA (induced) | note: inhibits O-GlcNAcylation at T82 | PMID 15684382; 21799006; 22275373; 23321516; 27902483; 29423094; 31429764; 33038264; 33932081; 33994848; 36482936; 38214432
- S96 phosphorylation: QQQGEDGsPQAHRRG | domain Androgen_recep | function: activity, induced; protein stabilization; intracellular localization; protein conformation | process: carcinogenesis, induced; cell growth, induced; transcription, induced; transcription, altered | note: inhibits ubiquitination | PMID 15684382; 28003546; 34435708
- S215 phosphorylation: SGRAREAsGAPTSSK | domain Androgen_recep | function: activity, induced; protein degradation; molecular association, regulation; protein stabilization; ubiquitination; intracellular localization; activity, inhibited | process: cell cycle regulation; carcinogenesis, induced; cell growth, induced; apoptosis, inhibited; transcription, induced; signaling pathway regulation; transcription, altered | protein binding: MDM2 (induced) | PMID 11404460; 17470458; 21601007; 22155408; 22584579; 29423094; 31429764
- S220 phosphorylation: EASGAPTsSKDNYLG | domain Androgen_recep | function: molecular association, regulation | process: transcription, induced | protein binding: 14-3-3 zeta (induced) | other binding: DNA (induced) | PMID 34697370
- Y225 phosphorylation: PTSSKDNyLGGTSTI | domain Androgen_recep | process: transcription, induced | note: PSA expression | PMID 23906537
- S258 phosphorylation: VEALEHLsPGEQLRG | domain Androgen_recep | process: transcription, altered | PMID 15684382
- Y269 phosphorylation: QLRGDCMyAPLLGVP | domain Androgen_recep | function: acetylation; molecular association, regulation; intracellular localization | process: carcinogenesis, induced; cell growth, induced; transcription, induced; cell growth, altered | protein binding: p300 (induced) | other binding: DNA (induced) | note: primes acetylation at K610 | PMID 17494760; 20623637; 25950519; 28055971; 35704598
- T282 phosphorylation: VPPAVRPtPCAPLAE | domain Androgen_recep | function: activity, induced; molecular association, regulation | process: transcription, altered; cell growth, altered | other binding: DNA (effect not reported) | PMID 20713353
- S293 phosphorylation: PLAECKGsLLDDSAG | domain Androgen_recep | function: activity, induced; molecular association, regulation | process: transcription, altered; cell growth, altered | other binding: DNA (effect not reported) | PMID 20713353
- S310 phosphorylation: TEDTAEYsPFKGGYT | domain Androgen_recep | function: protein stabilization; molecular association, regulation; activity, inhibited | process: cell growth, inhibited; transcription, induced; transcription, inhibited; transcription, altered | protein binding: CREB3 iso3 (induced) | other binding: DNA (disrupted) | PMID 15684382; 17698582; 24441043; 25691442; 25851605; 31429764
- Y365 phosphorylation: AYQSRDYyNFPLALA | domain Androgen_recep | process: transcription, induced; cell growth, altered | PMID 17494760
- K388 sumoylation: PHPHARIkLENPLDY | domain Androgen_recep | function: protein degradation; molecular association, regulation; ubiquitination; intracellular localization; activity, inhibited | process: carcinogenesis, induced; transcription, induced; transcription, inhibited | protein binding: RAI17 (induced) | other binding: DNA (induced) | note: chromatin enrichment independent of ligand activation | PMID 11121022; 12177000; 14609956; 15031320; 31620784; 31752909; 32948192
- R407 phosphorylation: AAAAAQCrYGDLASL | domain Androgen_recep | function: molecular association, regulation; protein conformation | process: transcription, inhibited | note: AR N/C interaction-dependent transcriptional activity | PMID 22334658
- S426 phosphorylation: AAGPGSGsPSAAASS | domain Androgen_recep | process: transcription, altered | PMID 15684382
- S516 phosphorylation: VSRVPYPsPTCVKSE | function: protein degradation; ubiquitination; intracellular localization | process: cell cycle regulation; cell differentiation, induced; cell growth, induced; transcription, induced; transcription, altered | PMID 18511414; 21157430; 23321516; 28638477; 29423094; 38289986
- K521 sumoylation: YPSPTCVkSEMGPWM | function: molecular association, regulation; activity, inhibited | process: carcinogenesis, induced; transcription, induced; transcription, inhibited | protein binding: RAI17 (induced) | other binding: DNA (induced) | note: chromatin enrichment independent of ligand activation | PMID 11121022; 12177000; 14609956; 15031320; 32948192
- Y535 phosphorylation: MDSYSGPyGDMRLET | function: intracellular localization | process: cell cycle regulation; cell growth, induced; transcription, induced; transcription, altered | PMID 17045208; 28055971
- S579 phosphorylation: YGALTCGsCKVFFKR | domain zf-C4 | function: activity, induced; protein degradation; molecular association, regulation; ubiquitination; intracellular localization | process: carcinogenesis, inhibited; transcription, induced | protein binding: Ku70 (disrupted); Ku80 (disrupted); MDM2 (induced) | note: nuclear translocation inhibited | PMID 18511414; 23132866; 27902483
- K610 acetylation: TIDKFRRkNCPSCRL | domain zf-C4 | function: molecular association, regulation; intracellular localization | process: carcinogenesis, induced; cell growth, induced; transcription, induced | protein binding: Ack (induced) | other binding: DNA (induced) | PMID 35704598
- K619 acetylation: CPSCRLRkCYEAGMT | domain zf-C4 | function: molecular association, regulation; intracellular localization | process: carcinogenesis, induced; cell growth, induced; transcription, induced | protein binding: HSP90A (disrupted); POLR2A (induced) | other binding: DNA (induced) | PMID 27659526
- K631 acetylation: GMTLGARkLKKLGNL | function: activity, induced; protein stabilization; molecular association, regulation; intracellular localization; phosphorylation | process: carcinogenesis, induced; carcinogenesis, inhibited; apoptosis, induced; transcription, induced; transcription, altered; signaling pathway regulation; cell growth, induced; apoptosis, inhibited | protein binding: HDAC1 (disrupted); N-CoR1 (disrupted); p300 (induced); SMAD3 (disrupted) | other binding: DNA (induced) | PMID 10779504; 11971970; 11994312; 14612401; 15123687; 16860317; 17483368; 18022799; 22131404; 28511652
- K631 methylation: GMTLGARkLKKLGNL | function: protein conformation | process: transcription, induced | PMID 21273441
- K633 acetylation: TLGARKLkKLGNLKL | function: activity, induced; protein stabilization; molecular association, regulation; intracellular localization; phosphorylation | process: carcinogenesis, induced; carcinogenesis, inhibited; apoptosis, induced; transcription, induced; transcription, altered; signaling pathway regulation | protein binding: p300 (induced) | PMID 10779504; 11971970; 11994312; 15123687; 16860317; 17483368; 18022799; 22131404; 28511652
- K634 acetylation: LGARKLKkLGNLKLQ | function: activity, induced; protein stabilization; molecular association, regulation; phosphorylation | process: carcinogenesis, inhibited; apoptosis, induced; transcription, induced; transcription, altered; signaling pathway regulation | protein binding: p300 (induced) | note: has differential effect on different promoters; limits transcriptional activity | PMID 11971970; 11994312; 15123687; 16860317; 17483368; 18022799; 22131404
- S651 phosphorylation: GEASSTTsPTEETTQ | function: intracellular localization | process: transcription, altered | PMID 16282370; 30644418; 7565807
- R761 methylation: SFTNVNSrMLYFAPD | domain Hormone_recep | function: activity, inhibited | process: cell growth, induced; transcription, inhibited | PMID 27183006
- S792 phosphorylation: CVRMRHLsQEFGWLQ | domain Hormone_recep | function: intracellular localization | process: chromatin organization, altered; apoptosis, inhibited; transcription, altered | note: low phosphorylation  associated with increased androgen receptor gene amplification; Mutation reduces transport to the nucleus. S213A and S791A mutations reduce  binding to androgen. | PMID 17470458; 23945560
- K846 ubiquitylation: LDRIIACkRKNPTSC | domain Hormone_recep | function: protein degradation; molecular association, regulation; ubiquitination; intracellular localization | process: transcription, induced | protein binding: RNF14 (induced) | other binding: DNA (induced) | note: required for ubiquitination at K848 | PMID 19345326; 31620784; 35163481
- K848 ubiquitylation: RIIACKRkNPTSCSR | domain Hormone_recep | function: intracellular localization | PMID 35163481
- T851 phosphorylation: ACKRKNPtSCSRRFY | domain Hormone_recep | function: activity, induced; protein stabilization; molecular association, regulation; ubiquitination; intracellular localization | process: carcinogenesis, induced; cell growth, induced; transcription, induced | protein binding: Src (induced); RNF6 (induced); AR (induced) | other binding: Other (induced) | note: induces binding to a "62SLQFLLDT68" co-activator peptide | PMID 22584579; 35163481
